Signaling pathway of coagulation cascade for schizophrenia
Transcriptome alterations of mitochondrial and coagulation function in schizophrenia by cortical sequencing analysis. Kuo-Chuan Huang, et al. BMC Genomics. 2014;15(Suppl 9):S6-S6. PMC4290619, F8

Signaling pathway of coagulation cascade for schizophrenia. This figure illustrates the signaling pathway of coagulation process for schizophrenia. The modulation of G-protein couple receptor on the cell membrane involved the existence of A(2A)-NCS-1 complex by neuronal calcium binding protein, NSC-1 and Adenosine A2a receptor. The tissue factor triggered by antipsychotic-associated DRD2/3 receptor was released into vessel lumen to activate the cascade(F3, F7 and F10) of extrinsic pathway of coagulation process. In cluster 39, NCS-1 gene is associated with inhibition of dopamine D2 desensitization, and its expression was decreased in schizophrenic patients. The under-expressed genes in cluster 39 might contribute to the potential pathogenesis of schizophrenia.

Automatic matches of the figure's words to Homo sapiens gene names (unchecked): DRD2, DRD3, F3, TF, TFF3, F12, F7, F11, F5, F9, F8, F10
